# GDP-mannose:D-Glc-beta-(1->4)-Glc-alpha-1-diphospho-ditrans,octacis-undecaprenol 3-alpha-mannosyltransferase
KEGG reaction R09733

[Equation]
GDP-mannose + D-Glc-beta-(1->4)-Glc-alpha-1-diphospho-ditrans,octacis-undecaprenol <=> GDP + D-Man-alpha-(1->3)-D-Glc-beta-(1->4)-D-Glc-alpha-1-diphospho-ditrans,octacis-undecaprenol

[Compounds]
GDP (C00035, C10H15N5O11P2)
GDP-mannose (C00096, C16H25N5O16P2)
D-Man-alpha-(1->3)-D-Glc-beta-(1->4)-D-Glc-alpha-1-diphospho-ditrans,octacis-undecaprenol (C19855, C73H122O22P2)
D-Glc-beta-(1->4)-Glc-alpha-1-diphospho-ditrans,octacis-undecaprenol (C19856, C67H112O17P2)

[Substrate-product pairs]
GDP / GDP-mannose (RC00005)
D-Man-alpha-(1->3)-D-Glc-beta-(1->4)-D-Glc-alpha-1-diphospho-ditrans,octacis-undecaprenol / D-Glc-beta-(1->4)-Glc-alpha-1-diphospho-ditrans,octacis-undecaprenol (RC00049)

[Enzymes]
GDP-mannose:cellobiosyl-diphosphopolyprenol alpha-mannosyltransferase (EC 2.4.1.252)

[Orthologs]
alpha-1,3-mannosyltransferase (gumH, aceA, K13657)

[Cross-references]
RHEA: 28313
